EC 1.14.13.58: benzoyl-CoA 3-monooxygenase

Reaction catalysed:
- benzoyl-CoA + NADPH + O2 + H(+) = 3-hydroxybenzoyl-CoA + NADP(+) + H2O
Other names: benzoyl-CoA 3-hydroxylase
Comments:
- Benzoate is not a substrate.
Class: Oxidoreductases (EC 1.-.-.-) > Acting on paired donors, with incorporation or reduction of molecular oxygen. The oxygen incorporated need not be derived from O2 (EC 1.14.-.-) > With NADH or NADPH as one donor, and incorporation of one atom of oxygen (EC 1.14.13.-)
Rhea reactions: benzoyl-CoA + NADPH + O2 + H(+) = 3-hydroxybenzoyl-CoA + NADP(+) + H2O (RHEA:23216)
